PERK signaling pathway in SBI after ICH
PERK Pathway Activation Promotes Intracerebral Hemorrhage Induced Secondary Brain Injury by Inducing Neuronal Apoptosis Both in Vivo and in Vitro. Chengjie Meng, et al. Front Neurosci. 2018;12:111. PMC5835756, Figure 5

Proposed role of PERK signaling pathway in SBI after ICH. The PERK signaling pathway is activated by ICH, resulting in increased p-eIF2α and ATF4 protein levels. The consequent activation of the ER stress response induces neuronal apoptosis, which is blocked by application of the PERK inhibitor GSK2606414. On the contrary, activation of PERK downstream signaling pathway by salubrinal promotes apoptosis and reduces neuronal survival by blocking eIF2α dephosphorylation.
